Curated chemical-gene interactions, Comparative Toxicogenomics Database (part 5 of 5)
Organism: Homo sapiens

- [the compound results in increased abundance of Lead] which results in increased mitochondrial fission, in Neurons, Cell Line, Tumor, Mitochondria (PMID 31874198)
- PPIF protein affects the reaction [[the compound results in increased abundance of Lead] which results in increased mitochondrial fission], in Neurons, Cell Line, Tumor, Mitochondria (PMID 31874198)
- [[amyloid beta-protein (25-35) co-treated with amyloid beta-protein (1-40)] co-treated with [the compound results in increased abundance of Lead]] affects mitochondrial permeability transition pore complex, in Neurons, Cell Line, Tumor, Mitochondria (PMID 35300571)
- [the compound results in increased abundance of Lead] which affects mitochondrial permeability transition pore complex, in Neurons, Cell Line, Tumor, Mitochondrial Membranes (PMID 31874198)
- [the compound results in increased abundance of Lead] which affects mitochondrial permeability transition pore complex, in Neurons, Cell Line, Tumor, Mitochondria (PMID 35300571)
- [[the compound results in increased abundance of Lead] which affects mitochondrial permeability transition pore complex] which affects release of cytochrome c from mitochondria, in Neurons, Cell Line, Tumor, Mitochondrial Membranes (PMID 31874198)
- [[the compound results in increased abundance of Lead] which co-treated with amyloid beta-protein (1-40)] affects mitochondrial permeability transition pore complex, in Neurons, Cell Line, Tumor, Mitochondria (PMID 35300571)
- [[the compound results in increased abundance of Lead] which co-treated with amyloid beta-protein (25-35)] affects mitochondrial permeability transition pore complex, in Neurons, Cell Line, Tumor, Mitochondria (PMID 35300571)
- PPIF protein affects the reaction [[the compound results in increased abundance of Lead] which affects mitochondrial permeability transition pore complex], in Neurons, Cell Line, Tumor, Mitochondrial Membranes (PMID 31874198)
- PPIF protein affects the reaction [[[the compound results in increased abundance of Lead] which affects mitochondrial permeability transition pore complex] which affects release of cytochrome c from mitochondria], in Neurons, Cell Line, Tumor, Mitochondrial Membranes (PMID 31874198)
- ATF5 protein affects the reaction [[the compound results in increased abundance of Lead] which results in decreased mitochondrion organization], in Neurons, Cell Line, Tumor (PMID 39547369)
- [the compound results in increased abundance of Lead] which results in decreased mitochondrion organization, in Neurons, Cell Line, Tumor, Mitochondria (PMID 31874198)
- [the compound results in increased abundance of Lead] which results in decreased mitochondrion organization, in Neurons, Cell Line, Tumor (PMID 39547369)
- PPIF protein affects the reaction [[the compound results in increased abundance of Lead] which results in decreased mitochondrion organization], in Neurons, Cell Line, Tumor, Mitochondria (PMID 31874198)
- [Cadmium Chloride co-treated with Benzo(a)pyrene co-treated with the compound] affects mitotic cell cycle process, in Hep G2 Cells (PMID 29502740)
- [the compound co-treated with Benzo(a)pyrene] affects mitotic cell cycle process, in Hep G2 Cells (PMID 29502740)
- [sodium arsenite co-treated with Benzo(a)pyrene co-treated with the compound] affects mitotic cell cycle process, in Hep G2 Cells (PMID 29502740)
- [sodium arsenite co-treated with Cadmium Chloride co-treated with the compound] affects mitotic cell cycle process, in Hep G2 Cells (PMID 29502740)
- [sodium arsenite co-treated with the compound] affects mitotic cell cycle process, in Hep G2 Cells (PMID 29502740)
- [ATF5 protein affects the susceptibility to [the compound results in increased abundance of Lead]] which affects NADH dehydrogenase (ubiquinone) activity, in Neurons, Cell Line, Tumor (PMID 39547369)
- F2RL2 protein inhibits the reaction [the compound results in increased negative regulation of cell population proliferation], in Embryo, Mammalian, Brain, Neural Stem Cells, Cell Line (PMID 37939567)
- the compound affects negative regulation of cell population proliferation, in Amniotic Fluid, Embryonic Stem Cells, Cells, Cultured (PMID 22101983)
- the compound results in increased negative regulation of cell population proliferation, in Liver, Hep G2 Cells (PMID 22271317)
- the compound results in increased negative regulation of cell population proliferation, in Embryo, Mammalian, Brain, Neural Stem Cells, Cell Line (PMID 37939567)
- PANX2 protein promotes the reaction [the compound results in increased negative regulation of cell population proliferation], in Embryo, Mammalian, Brain, Neural Stem Cells, Cell Line (PMID 37939567)
- the compound results in increased negative regulation of G1/S transition of mitotic cell cycle, in Embryo, Mammalian, Embryonic Stem Cells, Brain, Organoids (PMID 38072110)
- Chloroquine promotes the reaction [the compound results in increased negative regulation of lysosomal protein catabolic process], in Hep G2 Cells (PMID 34842334)
- Chloroquine promotes the reaction [[the compound results in increased negative regulation of lysosomal protein catabolic process] which results in decreased degradation of SQSTM1 protein], in Hep G2 Cells (PMID 34842334)
- the compound results in increased negative regulation of lysosomal protein catabolic process, in Hep G2 Cells (PMID 34842334)
- [the compound results in increased negative regulation of lysosomal protein catabolic process] which results in increased degradation of SQSTM1 protein, in Hep G2 Cells (PMID 34842334)
- the compound results in increased negative regulation of lysosome organization, in Hep G2 Cells (PMID 34842334)
- the compound results in increased negative regulation of protein localization to nucleus, in Hep G2 Cells (PMID 34842334)
- [the compound results in increased negative regulation of protein localization to nucleus] which affects the localization of TFEB protein, in Hep G2 Cells (PMID 34842334)
- the compound results in decreased neural crest cell migration, in Neural Stem Cells, Cell Line (PMID 26238599)
- the compound results in decreased neural precursor cell proliferation, in Neural Stem Cells, Cell Line (PMID 27562236)
- SPP1 protein inhibits the reaction [the compound results in decreased neural precursor cell proliferation], in Neural Stem Cells, Cell Line (PMID 27562236)
- BACH1 gene mutant form inhibits the reaction [[the compound results in increased abundance of Lead] which results in decreased neuron differentiation], in Cell Line, Tumor, Axons, Synapses (PMID 36096218)
- Hemin inhibits the reaction [[the compound results in increased abundance of Lead] which results in decreased neuron differentiation], in Cell Line, Tumor, Axons, Synapses (PMID 36096218)
- [the compound results in increased abundance of Lead] which results in decreased neuron differentiation, in Cell Line, Tumor, Axons, Synapses (PMID 36096218)
- ATF5 protein affects the reaction [[the compound results in increased abundance of Lead] which results in decreased oxidative phosphorylation], in Neurons, Cell Line, Tumor (PMID 39547369)
- ATF5 protein affects the reaction [[[the compound results in increased abundance of Lead] which results in decreased oxidative phosphorylation] which results in decreased proton-transporting ATP synthase activity, rotational mechanism], in Neurons, Cell Line, Tumor (PMID 39547369)
- [the compound results in increased abundance of Lead] which results in decreased oxidative phosphorylation, in Neurons, Cell Line, Tumor (PMID 39547369)
- (1E,4E)-1,5-bis(2-methoxyphenyl)penta-1,4-dien-3-one inhibits the reaction [the compound results in increased pH elevation], in Hep G2 Cells, Lysosomes (PMID 34842334)
- the compound results in increased pH elevation, in Hep G2 Cells, Lysosomes (PMID 34842334)
- the compound results in increased positive regulation of apoptotic DNA fragmentation, in Mesangial Cells, Cells, Cultured (PMID 22894711)
- Carbon Monoxide affects the reaction [Hemin inhibits the reaction [the compound results in increased positive regulation of apoptotic process]], in Cell Line (PMID 29797346)
- Hemin inhibits the reaction [the compound results in increased positive regulation of apoptotic process], in Cell Line (PMID 29797346)
- HMOX1 protein affects the reaction [Hemin inhibits the reaction [the compound results in increased positive regulation of apoptotic process]], in Cell Line (PMID 29797346)
- the compound results in increased positive regulation of apoptotic process, in Cell Line (PMID 29797346)
- the compound results in increased positive regulation of apoptotic process, in Embryo, Mammalian, Embryonic Stem Cells, Brain, Organoids (PMID 38072110)
- the compound results in increased positive regulation of autophagosome assembly, in Hep G2 Cells (PMID 34842334)
- [the compound co-treated with sodium arsenite] results in increased positive regulation of autophagy, in Embryo, Mammalian, Embryonic Stem Cells, Brain, Organoids (PMID 38072110)
- F2RL2 protein inhibits the reaction [the compound results in increased positive regulation of cell death], in Embryo, Mammalian, Brain, Neural Stem Cells, Cell Line (PMID 37939567)
- the compound results in increased positive regulation of cell death, in Embryo, Mammalian, Brain, Neural Stem Cells, Cell Line (PMID 37939567)
- PANX2 protein promotes the reaction [the compound results in increased positive regulation of cell death], in Embryo, Mammalian, Brain, Neural Stem Cells, Cell Line (PMID 37939567)
- the compound results in decreased positive regulation of cell population proliferation, in Endothelial Cells, Cells, Cultured (PMID 24200059)
- Carbon Monoxide affects the reaction [Hemin inhibits the reaction [the compound results in increased positive regulation of cellular response to oxidative stress]], in Cell Line (PMID 29797346)
- Hemin inhibits the reaction [the compound results in increased positive regulation of cellular response to oxidative stress], in Cell Line (PMID 29797346)
- HMOX1 protein affects the reaction [Hemin inhibits the reaction [the compound results in increased positive regulation of cellular response to oxidative stress]], in Cell Line (PMID 29797346)
- the compound results in increased positive regulation of cellular response to oxidative stress, in Cell Line (PMID 29797346)
- Chloroquine promotes the reaction [the compound results in increased positive regulation of cholesterol import], in Hep G2 Cells (PMID 34842334)
- Chloroquine promotes the reaction [[the compound results in increased positive regulation of cholesterol import] which results in increased abundance of Cholesterol], in Hep G2 Cells (PMID 34842334)
- the compound results in increased positive regulation of cholesterol import, in Hep G2 Cells (PMID 34842334)
- [the compound results in increased positive regulation of cholesterol import] which results in increased abundance of Cholesterol, in Hep G2 Cells (PMID 34842334)
- Sirolimus inhibits the reaction [the compound results in increased positive regulation of cholesterol import], in Hep G2 Cells (PMID 34842334)
- Sirolimus inhibits the reaction [[the compound results in increased positive regulation of cholesterol import] which results in increased abundance of Cholesterol], in Hep G2 Cells (PMID 34842334)
- SRT1720 inhibits the reaction [the compound results in increased positive regulation of cholesterol import], in Hep G2 Cells (PMID 34842334)
- SRT1720 inhibits the reaction [[the compound results in increased positive regulation of cholesterol import] which results in increased abundance of Cholesterol], in Hep G2 Cells (PMID 34842334)
- the compound results in increased positive regulation of ERK1 and ERK2 cascade (PMID 24200059)
- the compound results in increased positive regulation of JNK cascade (PMID 24200059)
- [the compound results in increased abundance of Lead] which results in increased positive regulation of oligodendrocyte differentiation, in Human Embryonic Stem Cells, Oligodendrocyte Precursor Cells, Cells, Cultured (PMID 32458983)
- the compound results in increased positive regulation of p38MAPK cascade (PMID 24200059)
- the compound results in increased positive regulation of protein kinase B signaling (PMID 24200059)
- F2RL2 protein inhibits the reaction [the compound results in increased positive regulation of reactive oxygen species biosynthetic process], in Embryo, Mammalian, Brain, Neural Stem Cells, Cell Line (PMID 37939567)
- the compound results in increased positive regulation of reactive oxygen species biosynthetic process, in Liver, Hep G2 Cells (PMID 22271317)
- the compound results in increased positive regulation of reactive oxygen species biosynthetic process, in Embryo, Mammalian, Brain, Neural Stem Cells, Cell Line (PMID 37939567)
- PANX2 protein inhibits the reaction [the compound results in increased positive regulation of reactive oxygen species biosynthetic process], in Embryo, Mammalian, Brain, Neural Stem Cells, Cell Line (PMID 37939567)
- WNT7A protein inhibits the reaction [the compound results in decreased positive regulation of synapse assembly], in Hippocampus, Neurons, Cells, Cultured (PMID 24999626)
- [the compound results in increased abundance of Lead] promotes the reaction [[APP protein co-treated with APP protein modified form] results in decreased protein kinase C activity], in Neurons, Cell Line, Tumor (PMID 31843630)
- [the compound results in increased abundance of Lead] promotes the reaction [APP protein modified form results in decreased protein kinase C activity], in Neurons, Cell Line, Tumor, Intracellular Space (PMID 31843630)
- [the compound results in increased abundance of Lead] promotes the reaction [APP protein results in decreased protein kinase C activity], in Neurons, Cell Line, Tumor, Intracellular Space (PMID 31843630)
- [the compound results in increased abundance of Lead] which results in decreased protein kinase C activity, in Neurons, Cell Line, Tumor (PMID 31843630)
- (1E,4E)-1,5-bis(2-methoxyphenyl)penta-1,4-dien-3-one inhibits the reaction [the compound results in increased protein lipidation involved in autophagosome assembly], in Hep G2 Cells (PMID 34842334)
- the compound results in increased protein lipidation involved in autophagosome assembly, in Hep G2 Cells (PMID 34842334)
- Sirolimus promotes the reaction [the compound results in increased protein lipidation involved in autophagosome assembly], in Hep G2 Cells (PMID 34842334)
- SRT1720 inhibits the reaction [the compound results in increased protein lipidation involved in autophagosome assembly], in Hep G2 Cells (PMID 34842334)
- [the compound results in increased abundance of Lead] which results in decreased proton-transporting ATP synthase activity, rotational mechanism, in Neurons, Cell Line, Tumor (PMID 39547369)
- [the compound results in increased abundance of Lead] which results in decreased P-type sodium:potassium-exchanging transporter activity, in Neurons, Cell Line, Tumor (PMID 31874198)
- PPIF protein affects the reaction [[the compound results in increased abundance of Lead] which results in decreased P-type sodium:potassium-exchanging transporter activity], in Neurons, Cell Line, Tumor (PMID 31874198)
- Acetylcysteine inhibits the reaction [the compound results in increased reactive oxygen species biosynthetic process], in Cell Line, Tumor (PMID 26498409)
- Ascorbic Acid inhibits the reaction [[the compound results in increased abundance of Lead] which results in increased reactive oxygen species biosynthetic process], in Hep G2 Cells (PMID 31610155)
- Buthionine Sulfoximine promotes the reaction [the compound results in increased reactive oxygen species biosynthetic process], in Cell Line, Tumor (PMID 26498409)
- diphenyleneiodonium inhibits the reaction [the compound results in increased reactive oxygen species biosynthetic process], in Cell Line, Tumor (PMID 26498409)
- [the compound results in increased abundance of Lead] which results in increased reactive oxygen species biosynthetic process, in Hep G2 Cells (PMID 31610155)
- [the compound results in increased abundance of Lead] which results in increased reactive oxygen species biosynthetic process, in Neurons, Cell Line, Tumor, Mitochondria (PMID 31874198)
- [the compound results in increased abundance of Lead] which results in increased reactive oxygen species biosynthetic process, in Neurons, Cell Line, Tumor (PMID 31874198)
- [[the compound results in increased abundance of Lead] which results in increased reactive oxygen species biosynthetic process] which results in increased abundance of Reactive Oxygen Species, in Neurons, Cell Line, Tumor, Mitochondria (PMID 31874198)
- [[the compound results in increased abundance of Lead] which results in increased reactive oxygen species biosynthetic process] which results in increased abundance of Reactive Oxygen Species, in Neurons, Cell Line, Tumor (PMID 31874198)
- the compound results in increased reactive oxygen species biosynthetic process, in Cell Line, Tumor (PMID 26498409, 26542248)
- NFE2L2 protein inhibits the reaction [the compound results in increased reactive oxygen species biosynthetic process], in Cell Line, Tumor (PMID 26498409)
- PPIF protein affects the reaction [[[the compound results in increased abundance of Lead] which results in increased reactive oxygen species biosynthetic process] which results in increased abundance of Reactive Oxygen Species], in Neurons, Cell Line, Tumor, Mitochondria (PMID 31874198)
- PPIF protein affects the reaction [[[the compound results in increased abundance of Lead] which results in increased reactive oxygen species biosynthetic process] which results in increased abundance of Reactive Oxygen Species], in Neurons, Cell Line, Tumor (PMID 31874198)
- Rosmarinic Acid inhibits the reaction [[the compound results in increased abundance of Lead] which results in increased reactive oxygen species biosynthetic process], in Hep G2 Cells (PMID 31610155)
- [[amyloid beta-protein (25-35) co-treated with amyloid beta-protein (1-40)] co-treated with [the compound results in increased abundance of Lead]] affects reactive oxygen species metabolic process, in Neurons, Cell Line, Tumor, Mitochondria (PMID 35300571)
- [[[amyloid beta-protein (25-35) co-treated with amyloid beta-protein (1-40)] co-treated with [the compound results in increased abundance of Lead]] affects reactive oxygen species metabolic process] which results in increased abundance of Reactive Oxygen Species, in Neurons, Cell Line, Tumor, Mitochondria (PMID 35300571)
- [the compound results in increased abundance of Lead] which affects reactive oxygen species metabolic process, in Neurons, Cell Line, Tumor, Mitochondria (PMID 35300571)
- [[the compound results in increased abundance of Lead] which affects reactive oxygen species metabolic process] which results in increased abundance of Reactive Oxygen Species, in Neurons, Cell Line, Tumor, Mitochondria (PMID 35300571)
- [[the compound results in increased abundance of Lead] which co-treated with amyloid beta-protein (1-40)] affects reactive oxygen species metabolic process, in Neurons, Cell Line, Tumor, Mitochondria (PMID 35300571)
- [[[the compound results in increased abundance of Lead] which co-treated with amyloid beta-protein (1-40)] affects reactive oxygen species metabolic process] which results in increased abundance of Reactive Oxygen Species, in Neurons, Cell Line, Tumor, Mitochondria (PMID 35300571)
- [[the compound results in increased abundance of Lead] which co-treated with amyloid beta-protein (25-35)] affects reactive oxygen species metabolic process, in Neurons, Cell Line, Tumor, Mitochondria (PMID 35300571)
- [[[the compound results in increased abundance of Lead] which co-treated with amyloid beta-protein (25-35)] affects reactive oxygen species metabolic process] which results in increased abundance of Reactive Oxygen Species, in Neurons, Cell Line, Tumor, Mitochondria (PMID 35300571)
- [the compound results in increased abundance of Lead] which results in increased reactive oxygen species metabolic process, in Neurons, Cell Line, Tumor (PMID 39032614)
- [[the compound results in increased abundance of Lead] which results in increased reactive oxygen species metabolic process] which results in increased abundance of Reactive Oxygen Species, in Neurons, Cell Line, Tumor, Intracellular Space (PMID 39032614)
- the compound results in increased reactive oxygen species metabolic process, in Embryonic Structures, Kidney, Cell Line (PMID 24412756)
- NFE2L2 protein affects the reaction [Rutin inhibits the reaction [[[the compound results in increased abundance of Lead] which results in increased reactive oxygen species metabolic process] which results in increased abundance of Reactive Oxygen Species]], in Neurons, Cell Line, Tumor, Intracellular Space (PMID 39032614)
- Rutin inhibits the reaction [[[the compound results in increased abundance of Lead] which results in increased reactive oxygen species metabolic process] which results in increased abundance of Reactive Oxygen Species], in Neurons, Cell Line, Tumor, Intracellular Space (PMID 39032614)
- [amyloid beta-protein (1-40) co-treated with amyloid beta-protein (23-35)] promotes the reaction [[the compound results in increased abundance of Lead] which affects regulation of mitochondrial membrane potential], in Neurons, Cell Line, Tumor, Mitochondria (PMID 35300571)
- amyloid beta-protein (25-35) promotes the reaction [[the compound results in increased abundance of Lead] which affects regulation of mitochondrial membrane potential], in Neurons, Cell Line, Tumor, Mitochondria (PMID 35300571)
- HMOX1 mutant form promotes the reaction [the compound affects regulation of mitochondrial membrane potential], in Cell Line, Tumor (PMID 26542248)
- the compound affects regulation of mitochondrial membrane potential, in Cell Line, Tumor (PMID 26542248)
- the compound results in decreased regulation of mitochondrial membrane potential, in HEK293 Cells (PMID 29660402)
- [the compound results in increased abundance of Lead] which affects regulation of mitochondrial membrane potential, in Neurons, Cell Line, Tumor, Mitochondrial Membranes (PMID 31874198)
- [the compound results in increased abundance of Lead] which affects regulation of mitochondrial membrane potential, in Neurons, Cell Line, Tumor, Mitochondria (PMID 35300571)
- [[the compound results in increased abundance of Lead] which co-treated with amyloid beta-protein (1-40)] affects regulation of mitochondrial membrane potential, in Neurons, Cell Line, Tumor, Mitochondria (PMID 35300571)
- PPIF protein affects the reaction [[the compound results in increased abundance of Lead] which affects regulation of mitochondrial membrane potential], in Neurons, Cell Line, Tumor, Mitochondrial Membranes (PMID 31874198)
- Chloroquine promotes the reaction [the compound results in increased sequestering of triglyceride], in Hep G2 Cells (PMID 34842334)
- Chloroquine promotes the reaction [[the compound results in increased sequestering of triglyceride] which results in increased abundance of Triglycerides], in Hep G2 Cells (PMID 34842334)
- the compound results in increased sequestering of triglyceride, in Hep G2 Cells (PMID 34842334)
- [the compound results in increased sequestering of triglyceride] which results in increased abundance of Triglycerides, in Hep G2 Cells (PMID 34842334)
- Sirolimus inhibits the reaction [the compound results in increased sequestering of triglyceride], in Hep G2 Cells (PMID 34842334)
- Sirolimus inhibits the reaction [[the compound results in increased sequestering of triglyceride] which results in increased abundance of Triglycerides], in Hep G2 Cells (PMID 34842334)
- SRT1720 inhibits the reaction [the compound results in increased sequestering of triglyceride], in Hep G2 Cells (PMID 34842334)
- SRT1720 inhibits the reaction [[the compound results in increased sequestering of triglyceride] which results in increased abundance of Triglycerides], in Hep G2 Cells (PMID 34842334)
- [the compound results in increased abundance of Lead] which results in decreased superoxide dismutase activity, in Neurons, Cell Line, Tumor (PMID 31874198)
- PPIF protein affects the reaction [[the compound results in increased abundance of Lead] which results in decreased superoxide dismutase activity], in Neurons, Cell Line, Tumor (PMID 31874198)

Compound: lead acetate (MeSH C008261)
